WP5038 (SBML model, repository wikipathways/SARS-CoV-2-WikiPathways)
Converted automatically from a diagram. The converter did not recognize some arrows, so a reaction below may stand for an inhibition or another kind of link.

SARS-CoV-2 mitochondrial immune response
[DataNode:-] Empty GraphId found. Replacing with: gen_dn_0 [DataNode:-] Empty GraphId found. Replacing with: gen_dn_1 [MODIFICATION:bacb0] Invalid interaction type. [LINE:a8e16] Invalid interaction type. [STIMULATION:e0662] Invalid interaction type. [STIMULATION:db52e] Invalid interaction type. [LINE:cc8d7] Invalid interaction type. [STIMULATION:fe2c7] Invalid interaction type. [STIMULATION:a88cd] Invalid interaction type. [STIMULATION:idaa39462d] Invalid interaction type. [STIMULATION:id57f20ac8] Invalid interaction type. [MODIFICATION:b6e4c] Invalid interaction type. [STIMULATION:cf0de] Invalid interaction type. [STIMULATION:a5994] Invalid interaction type. [LINE:b98e3] Invalid interaction type. [LINE:e5c68] Invalid interaction type. [STIMULATION:idf9d6210a] Invalid interaction type. [LINE:fb344] Invalid interaction type. [Label:c4774] Label cannot be part of reaction. Tranforming to Unknown [:ca5d0] Shape can not be part of reaction. Tranforming to Unknown [:b4d82] Shape can not be part of reaction. Tranforming to Unknown [dsRNA:ff0ff] Shape can not be part of reaction. Tranforming to Unknown [:e45d6] Shape can not be part of reaction. Tranforming to Unknown [-:-] Miriam data (PUBMED: 21597473) for bacb0 already exists. Ignoring... [PositiveInfluenceReaction:bacb0] Reaction should contain only one reactant and one product. [HeterodimerAssociationReaction:aa323] Reaction should contain at least 2 reactants. GraphId: aa323 [HeterodimerAssociationReaction:b6c5f] Reaction should contain at least 2 reactants. GraphId: b6c5f [HeterodimerAssociationReaction:ide445d5] Reaction should contain at least 2 reactants. GraphId: ide445d5 [BiopaxReference:f52] Publication type is not supported. [-:-] Miriam data (PUBMED: 32818486) for e5c68 already exists. Ignoring... [HeterodimerAssociationReaction:iddf33d8ac] Reaction should contain at least 2 reactants. GraphId: iddf33d8ac [HeterodimerAssociationReaction:e7424] Reaction should contain at least 2 reactants. GraphId: e7424 [HeterodimerAssociationReaction:id68e36368] Reaction should contain at least 2 reactants. GraphId: id68e36368

Compartments: comp_0 (size 1); Viral RNA (size 1); default (size 1)

Species
- orf9c: symbol species_0; in Viral RNA; initial 0
- cGAMP: symbol species_1; in Viral RNA; initial 0; CHEBI:71580
- IRF3 [default]: symbol species_2; initial 0; Ensembl ENSG00000126456
- orf6: symbol species_3; in Viral RNA; initial 0; UniProt P0DTC6
- MAVS: symbol species_4; in default; initial 0; Ensembl ENSG00000088888
- angiotensin-(1-9): symbol species_5; in Viral RNA; initial 0; CHEBI:80128
- ACE2: symbol species_6; in Viral RNA; initial 0; UniProt Q9BYF1 ACE2
- species_7 [default]: initial 0
- PHB2: symbol species_8; in default; initial 0; UniProt Q99623 PHB2
- c9f6c: symbol species_9; in comp_0; initial 0
- dcad9: symbol species_10; in comp_0; initial 0
- Oxidative Stress Induced Senescence
: symbol species_11; in comp_0; initial 0
- Renin: symbol species_12; in default; initial 0; UniProt A0A1B0GUZ2
- NDUFAF1: symbol species_13; in default; initial 0; Ensembl ENSG00000137806
- ad3f8: symbol species_14; in comp_0; initial 0
- ca82b: symbol species_15; in comp_0; initial 0
- IFN-I: symbol species_16; in Viral RNA; initial 0; GeneID 3438
- angiotensin I: symbol species_17; in Viral RNA; initial 0; CHEBI:2718
- nsp2: symbol species_18; in Viral RNA; initial 0; UniProt P0DTD1 rep. impairs intra- cellular signaling and mitochondrial biogenesis
- TRAF3: symbol species_19; in default; initial 0; Ensembl ENSG00000131323
- MAS1: symbol species_20; in Viral RNA; initial 0; Ensembl ENSG00000206470
- PLpro: symbol species_21; in Viral RNA; initial 0; UniProt P0DTD2
- Endocytosis: symbol species_22; in comp_0; initial 0
- BCS1L: symbol species_23; in comp_0; initial 0; Ensembl ENSG00000074582
- NFKB2: symbol species_24; in default; initial 0; Ensembl ENSG00000077150
- ACAD9: symbol species_25; in default; initial 0; Ensembl ENSG00000177646
- AGTR1: symbol species_26; in Viral RNA; initial 0; Ensembl ENSG00000144891
- ACE: symbol species_27; in Viral RNA; initial 0; UniProt P12821 ACE
- IRF7: symbol species_28; in default; initial 0; Ensembl ENSG00000185507
- cGAS: symbol species_29; in Viral RNA; initial 0; UniProt Q8N884 CGAS
- species_30 [Viral RNA]: initial 0
- HSP90: symbol species_31; in default; initial 0; Ensembl ENSG00000080824.19
- ECSIT: symbol species_32; in default; initial 0; Ensembl ENSG00000130159
- IKBKE: symbol species_33; in Viral RNA; initial 0; Ensembl ENSG00000263528
- PHB: symbol species_34; in default; initial 0; UniProt P35232 PHB1
- TMPRSS2: symbol species_35; in Viral RNA; initial 0; Ensembl ENSG00000184012
- SARS-CoV-2 Angiotensin Pathway: symbol species_36; in default; initial 0
- Innate Immune Response: symbol species_37; in Viral RNA; initial 0
- TMEM173: symbol species_38; in Viral RNA; initial 0; UniProt Q86WV6 STING1. STING1
- Mitochondrial CIII assembly: symbol species_39; in comp_0; initial 0
- orf9b: symbol species_40; in Viral RNA; initial 0; UniProt P0DTD2. promotes mitochondrial fusion
- nsp6: symbol species_41; in Viral RNA; initial 0
- NDUFB9: symbol species_42; in default; initial 0; Ensembl ENSG00000147684
- S1: symbol species_43; in default; initial 0. S1 subunit
- Fusion: symbol species_44; in Viral RNA; initial 0
- SARS-CoV-2: symbol species_45; in comp_0; initial 0
- NFKB1: symbol species_46; in default; initial 0; Ensembl ENSG00000109320
- dfbca: symbol species_47; in comp_0; initial 0
- ROS: symbol species_48; in default; initial 0; CHEBI:26523
- S2: symbol species_49; in default; initial 0. S2 subunit
- Interleukin-1 Induced Activation of NF-kappa-B: symbol species_50; in Viral RNA; initial 0
- IFIH1: symbol species_51; in default; initial 0; hgnc IFIH1
- Envelope Protein E: symbol species_52; in default; initial 0; UniProt P0DTC4 E
- angiotensin (1-7): symbol species_53; in Viral RNA; initial 0; CHEBI:55438
- NOX1: symbol species_54; in Viral RNA; initial 0; UniProt Q9Y5S8 NOX1
- AGTR2: symbol species_55; in Viral RNA; initial 0; Ensembl ENSG00000180772
- Membrane Glycoprotein M: symbol species_56; in default; initial 0; UniProt P0DTC5
- nsp13: symbol species_57; in Viral RNA; initial 0
- NLRX1: symbol species_58; in comp_0; initial 0; Ensembl ENSG00000160703
- db2cf: symbol species_59; in default; initial 0
- TBK1: symbol species_60; in default; initial 0; Ensembl ENSG00000183735
- Electron Transport Chain (OXPHOS) : symbol species_61; in comp_0; initial 0
- TICAM1: symbol species_62; in Viral RNA; initial 0; GeneID 148022. TRIF
- AGT: symbol species_63; in default; initial 0; CHEBI:2720
- Spike Glycoprotein S: symbol species_64; in default; initial 0; UniProt P0DTC2 S
- dsRNA: symbol species_65; in Viral RNA; initial 0
- TOMM70: symbol species_66; in default; initial 0; Ensembl ENSG00000154174
- Autophagy: symbol species_67; in Viral RNA; initial 0
- TLR3: symbol species_68; in comp_0; initial 0; Ensembl ENSG00000164342
- CTSL: symbol species_69; in Viral RNA; initial 0; Ensembl ENSG00000135047
- TRAF6: symbol species_70; in default; initial 0; Ensembl ENSG00000175104
- DDX58: symbol species_71; in default; initial 0; Ensembl ENSG00000107201
- ab03e: symbol species_72; in Viral RNA; initial 0
- b9671: symbol species_73; in Viral RNA; initial 0
- b6b94: symbol species_74; in Viral RNA; initial 0
- TLR7: symbol species_75; in Viral RNA; initial 0; Ensembl ENSG00000196664
- d836e: symbol species_76; in Viral RNA; initial 0
- IRF3 [default]: symbol species_77; initial 0; Ensembl ENSG00000126456
- nsp7: symbol species_78; in comp_0; initial 0; UniProt P0DTD1 rep
- angiotensin II: symbol species_79; in Viral RNA; initial 0; CHEBI:2719. ang II accumulation
- Nucleoprotein N: symbol species_80; in default; initial 0; UniProt P0DTC9 N

Reactions
1. f5f6e (biochemical reaction): ROS => b6b94
   PMID 21187859
2. a5994: TRAF6 => b6b94
   PMID 33015593
3. d7e7c (biochemical reaction): Endocytosis => species_30 [Viral RNA]
4. fd3bd (biochemical reaction): nsp13 => TBK1
   PMID 32353859
   Interaction with NDUFAF2, CYB5R3 and CYB5B
5. e5c68: S1 <=> Endocytosis
   stimulator: CTSL
   PMID 32818486, PMID 33116300
6. e1040 (biochemical reaction): ab03e => IFN-I
   PMID 21597473, PMID 33937724
7. d15f2 (biochemical reaction): cGAS => cGAMP
   PMID 33015593
8. e0662: TMEM173 => TBK1
   PMID 33015593
9. a88cd: IFIH1 => TMEM173
10. b73fa (biochemical reaction): angiotensin II => TMEM173
   PMID 32574107
   Enhanced STING synthesis following excess of angiotensin II accumulation on cell membrane, secondary to the ACE1/2 imbalance due to SARS-CoV-2
11. f843b (biochemical reaction): TMPRSS2 => S2
   PMID 33116300
   TMPRSS2 activates the S protein by proteolytic cleavage of the site between S2 and S1 Type your comment here
12. c5b62: NLRX1 => TMEM173
   PMID 32574107
13. cbf4e (biochemical reaction): NLRX1 => Electron Transport Chain (OXPHOS) 
   PMID 19692591
14. aa323: dsRNA => b9671
15. cf0de: NLRX1 => Autophagy
   PMID 23321557
16. da98c (biochemical reaction): angiotensin II => angiotensin (1-7)
   catalyst: ACE2
   PMID 32464637
17. id68e36368: angiotensin II => AGTR2
   PMID 32464637
18. ide445d5: angiotensin (1-7) => MAS1
   PMID 32464637
19. idaa39462d: cGAMP => TMEM173
   PMID 33015593
20. id925594bb (biochemical reaction): angiotensin-(1-9) => angiotensin (1-7)
   catalyst: ACE
   PMID 32464637
21. a40d3 (biochemical reaction): species_30 [Viral RNA] => cGAS
   PMID 33015593
22. db52e: b9671 => MAVS
   PMID 32995797, PMID 17451827
23. aa497 (biochemical reaction): Fusion => species_30 [Viral RNA]
24. dd0be (biochemical reaction): nsp7 => NDUFAF1
   PMID 32353859
   Interaction with NDUFAF2, CYB5R3 and CYB5B
25. cb6e2: species_7 [default] => ACE2
26. cc8d7: species_7 [default] <=> Membrane Glycoprotein M
27. ae213 (biochemical reaction): orf9c => c9f6c
   PMID 32353859
   Interacts with NDUFB9, NDUFAF1, ACAD9 and ECSIT in OXPHOS Complex I.
28. a32af (biochemical reaction): NLRX1 => Interleukin-1 Induced Activation of NF-kappa-B
29. cecdf (biochemical reaction): AGT => angiotensin I
   PMID 32464637, PMID 32818486
30. abdce (biochemical reaction): Renin => AGT
31. f4935 (biochemical reaction): orf9c => NLRX1
   PMID 32353859
32. b6e4c: ACE2 => Fusion
33. d8629: PLpro => IRF3 [default] (species_77)
   PMID 33015593, PMID 32726803
   Suppression of IRF responses by inhibiting IRF3 phosporylation
34. e7424: ACE2 => S1
   PMID 33116300
   ACE2 binds to S1 subunit, to promote viral uptake and fusion at the cellular membrane Type your comment here
35. id1baa9d1 (biochemical reaction): NOX1 => ROS
   PMID 33106987
36. dd4b4 (biochemical reaction): nsp2 => ca82b
   PMID 32699849
   Inhibiting PHB1/2, blocking mitochondrial biogenesis
37. fb344: c9f6c <=> Electron Transport Chain (OXPHOS) 
38. a3897 (biochemical reaction): Electron Transport Chain (OXPHOS)  => ROS
   PMID 31115493
39. c58d8: NLRX1 => MAVS
   PMID 28956771, PMID 21703540
40. d1f58 (biochemical reaction): angiotensin I => angiotensin II
   modifier: ACE
   PMID 32818486
41. c1a5d (biochemical reaction): ca82b => ad3f8
42. d7130 (biochemical reaction): angiotensin I => angiotensin-(1-9)
   catalyst: ACE2
   PMID 32464637, PMID 32818486
43. id4345b2ab: orf6 => ab03e
   PMID 32979938
   Inhibits IRF3 nuclear translocation
44. a8e16: BCS1L <=> Mitochondrial CIII assembly
45. id57f20ac8: angiotensin II => NOX1
   PMID 33106987
46. ad224 (biochemical reaction): orf9c => BCS1L
   PMID 32353859, PMID 32839770
   Strong interaction with BCS1L, a chaperone protein involved in complex III assembly.
47. eca63 (biochemical reaction): Mitochondrial CIII assembly => Electron Transport Chain (OXPHOS) 
   Complex III is used in Electron Transport Chain
48. bacb0: d836e + IKBKE => ab03e
   complete inhibitor: nsp6
   PMID 21597473, PMID 32979938, PMID 33019591
49. fe2c7: TICAM1 => IRF3 [default] (species_2)
50. ida0dbfe4d (catalysis): ROS => Oxidative Stress Induced Senescence

51. ac21e: orf9b => TOMM70
   PMID 32353859, PMID 32728199
52. iddf33d8ac: angiotensin II => AGTR1
   PMID 32464637
53. b6c5f: TOMM70 => d836e
   PMID 33019591
54. idf9d6210a: AGTR1 => Fusion
   PMID 32464637
   Induces viral uptake via ACE2 Type your comment here
55. b98e3: SARS-CoV-2 <=> Envelope Protein E